SDZ 215-811
Mus musculus, Comparative Toxicogenomics Database, MeSH C071632

Effects on cell and tissue processes:
- SDZ 215-811 results in increased somatostatin receptor signaling pathway, in Pituitary Gland, Cell Line, Tumor (PMID 7966134)
